enabled by AMD2 Scer
Organism: Saccharomyces cerevisiae S288C
Type: Gene Ontology causal activity model
Gene products: AMD2

Activities:
1. activity of AMD2 [GO_REF:0000015]
   occurs in: cellular_component [GO_REF:0000015]
   part of: biological_process [GO_REF:0000015]